RFFL (Homo sapiens): relations recorded in Comparative Toxicogenomics Database
Pathway Commons computed the links between genes from records about chemicals. Many just mean that two genes share a chemical or a treatment in the cited papers.

RFFL has its expression controlled by INS [PMID 28628672]; NOG [PMID 27188386].
RFFL has its state changed by ADIPOQ [PMID 19081562, 27156127]; AKR1C3 [PMID 19010312, 20036328, 27156127]; BMP15 [PMID 22366471, 27156127]; BMP2 [PMID 23313114, 27156127]; CGA [PMID 19501113, 20378682, 22451503, 27156127]; CGB3 [PMID 8263139, 18191855, 19368227, 20130263, 22429990, 22461451 and 2 more]; CGB5 [PMID 8263139, 18191855, 19368227, 20130263, 22429990, 22461451 and 2 more]; CGB8 [PMID 8263139, 18191855, 19368227, 20130263, 22429990, 22461451 and 2 more]; COMT [PMID 15288375, 27156127]; CYP19A1 [PMID 9435150, 16024248, 16030167, 16054388, 16569475, 21259292 and 4 more]; CYP1A1 [PMID 27156127, 31374317]; CYP2C19 [PMID 9714305, 27156127]; ESR1 [PMID 16061840, 27156127]; ESRRA [PMID 20351196, 27156127]; FGF8 [PMID 27156127]; FGF9 [PMID 22798350, 27156127]; FSHB [PMID 8263139, 17028438, 18535249, 19081562, 19501113, 22067323 and 12 more]; GDF9 [PMID 22366471, 27156127]; HSD17B1 [PMID 16054388, 18855374, 27156127]; HSD17B12 [PMID 16166196, 17280614, 17641292, 27156127]; HSD17B2 [PMID 16054388, 27156127]; HSD17B4 [PMID 16054388, 27156127]; HSD17B7 [PMID 16054388, 27156127]; IGF1 [PMID 17656051, 19081562, 21239528, 21315524, 22798350, 23152920 and 2 more]; IGF2 [PMID 24055520, 27156127].
RFFL has its state changed by LHB [PMID 8263139, 19394185, 23433069, 27156127]; NAMPT [PMID 23315983, 27156127]; PRL [PMID 2943108, 12650681, 27156127]; SULT1E1 [PMID 27156127]; TGFB1 [PMID 18635743, 27156127]; TNF [PMID 16030167, 27156127].
RFFL is affected by 14-Deoxy-11,12-didehydroandrographolide [PMID 22101062]; 17beta-estradiol [PMID 27156127]; 3-isobutyl-1-methyl-7H-xanthine [PMID 28628672]; 3-methylcholanthrene [PMID 20348232]; CGP 52608 [PMID 28238834]; FR900359 [PMID 37730182]; N(alpha)-methyl-L-tryptophan [PMID 31054353]; N-methyl-4-phenylpyridinium [PMID 24810058]; S-(1,2-dichlorovinyl)-L-cysteine [PMID 35811015]; Vincristine [PMID 23649840]; aflatoxin B1 [PMID 27153756]; benzo[a]pyrene [PMID 22316170, 26238291, 27901495]; bisphenol A [PMID 25181051, 29275510, 30903817]; bisphenol F [PMID 28628672]; bortezomib [PMID 20977926]; cadmium atom [PMID 24376830]; cadmium dichloride [PMID 25596134]; caffeine [PMID 35688186]; calcitriol [PMID 16002434]; chloroacetaldehyde [PMID 25596134]; cidofovir anhydrous [PMID 25596134]; cisplatin [PMID 25596134]; clodronic acid [PMID 25596134]; cyclosporin A [PMID 25596134]; cylindrospermopsin [PMID 24921660].
RFFL is affected by dexamethasone [PMID 28628672]; dicrotophos [PMID 28302478]; dorsomorphin [PMID 27188386]; doxorubicin [PMID 29803840]; gallic acid [PMID 34408198]; hydrogen peroxide [PMID 20044591]; ifosfamide [PMID 25596134]; indometacin [PMID 28628672]; leflunomide [PMID 28988120]; lipopolysaccharide [PMID 35811015]; methotrexate [PMID 24449571]; paracetamol [PMID 26690555]; perfluorooctanoic acid [PMID 36326898]; phenobarbital [PMID 19159669]; quercetin [PMID 21632981]; rotenone [PMID 29955902]; sodium arsenite [PMID 25493608]; sunitinib [PMID 31533062]; trichostatin A [PMID 24935251, 26272509, 27188386]; ursodeoxycholic acid [PMID 18422935]; valproic acid [PMID 17963808, 23179753, 24383497, 25979313, 26272509, 27188386 and 1 more].
RFFL is in a complex with AHR; ESR1; RORA.